Illustrative representation of the molecular mechanisms underlying the therapeutic effects of Astaxanthin and Curcumin
Natural Antioxidants as Regulators of Circular RNA Expression and Function. Aseela Fathima, et al. Wiley Interdiscip Rev RNA. 2025 Aug 12;16(4). PMC12343168, F3

Illustrative representation of the molecular mechanisms underlying the therapeutic effects of Astaxanthin and Curcumin. In atherosclerosis, Astaxanthin enhances cholesterol efflux by upregulating circTTP2 and subsequently suppressing miR‐3073b‐5p, leading to increased ABCA1 expression. In lung cancer, Curcumin inhibits tumor progression by downregulating circFOXP1, which results in the upregulation of miR‐520a‐5p and a decrease in SLC7A11 expression. These interactions exemplify redox‐active nutraceuticals targeting circRNA‐mediated pathways
